Transport systems of one family in the Transporter Classification Database (Putative transport proteins).

Uncharacterized protein of 314 aas and 9 or 10 TMSs.
  Example: UP of Lactobacillus reuteri
  Protein: A5VMB8 - Uncharacterized protein - Lactobacillus reuteri (strain DSM 20016) - 9 TMS

Uncharacterized protein of 303 aas and 9 TMSs.
  Example: UP of Lactobacillus antri
  Protein: C8P5J1 - Uncharacterized protein - Lactobacillus antri DSM 16041 - 9 TMS

Uncharacterized protein of 292 aas and 9 TMSs.
  Example: UP of Lactobacillus timonensis
  Protein: WP_102279921.1 - hypothetical protein - Lactobacillus timonensis - 9 TMS

Otolin-1-A-like protein of 219 aas and 1 N-terminal TMS. Mammalian Otolin is a multimeric glycoprotein specific to the inner ear that interacts with otoconial matrix protein, Otoconin-90 and Cerebellin-1 (Deans et al. 2010).
  Example: Otilin-1-A of Dendronephthya gigantea
  Protein: XP_028396079 - XP_028396079.1 otolin-1-A-like - Dendronephthya gigantea - 1 TMS

Together, these records describe The Lactobacillus 9 TMS Membrane Protein (L9MP) Family (TC 9.B.328).